Ortholog: oligopeptide transport system ATP-binding protein
KEGG ortholog K10823
Symbol: oppF

## Pathways
beta-Lactam resistance (map01501)
ABC transporters (map02010)
Quorum sensing (map02024)

## Functional classification
KEGG Orthology (KO) > Brite Hierarchies > Protein families: signaling and cellular processes > Transporters
Transporters > ABC transporters, prokaryotic type > Peptide and nickel transporters > Oligopeptide transporter

## Genes in model organisms
Escherichia coli K-12 MG1655: oppF
Bacillus subtilis subsp. subtilis 168: oppF
Mycobacterium tuberculosis H37Rv: dppD

## Cross-references
COG: COG4608
GO: 0015197
TC: 3.A.1.5

## References
Doeven MK et al. Probing receptor-translocator interactions in the oligopeptide ABC transporter by fluorescence correlation spectroscopy. Biophys J 94:3956-65 (2008) doi:10.1529/biophysj.107.120964
Medrano MS et al. Regulators of expression of the oligopeptide permease A proteins of Borrelia burgdorferi. J Bacteriol 189:2653-9 (2007) doi:10.1128/JB.01760-06
Hiron A et al. Only one of four oligopeptide transport systems mediates nitrogen nutrition in Staphylococcus aureus. J Bacteriol 189:5119-29 (2007) doi:10.1128/JB.00274-07
Doeven MK et al. The binding specificity of OppA determines the selectivity of the oligopeptide ATP-binding cassette transporter. J Biol Chem 279:32301-7 (2004) doi:10.1074/jbc.M404343200
